Reaction: alpha-Cyano-(6-methoxy-2-naphthyl)-methanol (MNXM162789) + (1R)-trans-3-(2,2-Dichlorovinyl)-2,2-dimethylcyclopropane carboxylate (MNXM163939) = (S)-alpha-Cyano(6-methoxy-2-naphthyl)-methyl-(1R)-trans-3-(2,2-dichlorovinyl)-2,2-dimethylcyclopropane carboxylate (MNXM165376) + H2O (WATER)
Not balanced or not checked.
Compounds:
- alpha-Cyano-(6-methoxy-2-naphthyl)-methanol (MNXM162789; sabiorkM:24687), C13H11NO2, charge 0, SMILES COC1=CC=C2C=C(C(O)C#N)C=CC2=C1
- (1R)-trans-3-(2,2-Dichlorovinyl)-2,2-dimethylcyclopropane carboxylate (MNXM163939; sabiorkM:24724)
- (S)-alpha-Cyano(6-methoxy-2-naphthyl)-methyl-(1R)-trans-3-(2,2-dichlorovinyl)-2,2-dimethylcyclopropane carboxylate (MNXM165376; sabiorkM:24781)
- H2O (WATER; mnx:WATER), H2O, charge 0, SMILES [H]O[H]

The same reaction in each source database:
- SABIO-RK: H2O + (S)-alpha-Cyano(6-methoxy-2-naphthyl)-methyl-(1R)-trans-3-(2,2-dichlorovinyl)-2,2-dimethylcyclopropane carboxylate = (1R)-trans-3-(2,2-Dichlorovinyl)-2,2-dimethylcyclopropane carboxylate + (S)-alpha-Cyano(6-methoxy-2-naphthyl)-methanol

Names: carboxylesterase
EC numbers: 3.1.1.1 (carboxylesterase)
Source identifiers: SABIO-RK 9846
MetaNetX MNXR134052
